MNXR194067: reaction in the MetaNetX namespace

Reaction: 6 oxidized [2Fe-2S]-[ferredoxin] (MNXM1089881) + ent-kaur-16-en-19-oate (MNXM728350) + 4 H2O (WATER) = 6 reduced [2Fe-2S]-[ferredoxin] (MNXM1089882) + ent-kaur-16-ene (MNXM1188) + 3 O2 (MNXM735438)
Not balanced or not checked.
Compounds:
- oxidized [2Fe-2S]-[ferredoxin] (MNXM1089881; rheaG:10000)
- ent-kaur-16-en-19-oate (MNXM728350; chebi:57297), C20H29O2, charge -1, SMILES C=C1C[C@@]23CC[C@H]4[C@@](C)(CCC[C@@]4(C)C(=O)[O-])[C@@H]2CC[C@@H]1C3
- H2O (WATER; mnx:WATER), H2O, charge 0, SMILES [H]O[H]
- reduced [2Fe-2S]-[ferredoxin] (MNXM1089882; rheaG:10001)
- ent-kaur-16-ene (MNXM1188; chebi:15415), C20H32, charge 0, SMILES C=C1C[C@@]23CC[C@@H]4C(C)(C)CCC[C@@]4(C)[C@@H]2CC[C@@H]1C3
- O2 (MNXM735438; chebi:15379), O2, charge 0, SMILES O=O

The same reaction in each source database:
- Rhea 61532: ent-kaur-16-ene + 6 reduced [2Fe-2S]-[ferredoxin] + 3 O2 + 5 H(+) = ent-kaur-16-en-19-oate + 6 oxidized [2Fe-2S]-[ferredoxin] + 4 H2O
